Possible Homo sapiens genes, matched automatically to the figure's text: NANOG, MYC, MCL1, BAD, NRF1, IL1B, BAX, ABCG2, SOX2, ATF6, XBP1, ATF4, RAD50, RAD51, EZH2, ZEB1, BMI1, CDH1, KRAS, ATM, BRCA1, CDC25A, EPCAM, CD9, CD63, TSG101
Possible Mus musculus genes, matched automatically to the figure's text: Nanog, Myc, Mcl1, Bad, Nrf1, Bax, Abcg2, Sox2, Atf6, Xbp1, Atf4, Rad50, Rad51, Ezh2, Zeb1, Bmi1, Cdh1, Kras, Atm, Brca1, Cdc25a, Epcam, Cd9, Cd63, Tsg101, Caf

Caption: Mechanisms of therapy resistance in CSCs. ABC transporters: ABC transporters reduce the effective concentration of cytokines and administered chemotherapeutics in the cytoplasm. Microenvironment/Hippo: The tumor microenvironment (increased EMT, hypoxic conditions, inhibited Hippo pathway) contributes to increased stemness of CSCs. Epigenome: Instability of chromatin and changes in epigenetic modulators allow for phenotypic differentiation of CSCs. Exosomes: Exosomes promote a CSC phenotype in normal tumor cells by transporting MDR transport proteins to recipient drug sensitive cells. DNA damage repair (DDR): An increased DDR is observed in CSCs due to overexpression of proteins involved in repairing DNA damage (PARP-1, BRCA1, RAD 50, etc.). UPR/ERS: Endoplasmic reticulum stress (ERS) is characterized by presence of misfolded protein in the ER lumen. The unfolded protein response (UPR) signal transduction pathway which balances the ER protein folding is disturbed in the presence of certain physiological conditions (hypoxia, TME, unstable genome). Autophagy: Autophagy has been shown to increase CSC survival and aggressiveness by improving stress tolerance. Metabolism: CSCs can efficiently adapt metabolic pathways or switch pathways to maintain an energy source. This makes them thrive in adverse conditions and imparts resistance to most conventional anti-cancer treatments. Apoptosis evasion: CSCs evade apoptosis by regulating (or altering) apoptotic genes during transcription, translation or even post-translation. Figure adapted from []
Paper: Cancer stem cells and strategies for targeted drug delivery. Jin Cao, et al. Drug Deliv Transl Res. ;11(5):1779-1805. PMC8062588, F2
Pathway figure: Cancer stem cells and strategies for targeted drug delivery
